Pathway figure: Craniofacial Development: Neural Crest in Molecular Embryology
Paper: Craniofacial Development: Neural Crest in Molecular Embryology. Daniela Marta Roth, et al. Head Neck Pathol. 2021 Mar;15(1):1-15. PMC8010074, F9
Text mining of the figure suggests these Homo sapiens genes: CD44, COL1A1, RUNX2, SOX9, SOX5, ALPL, ALPI, DLX5, CTNNB1, SOX6, SOST, SOX2, COL10A1, COL2A1, MMP13

Caption: Differentiation of mesenchymal stem cells. Gene names listed in italics representing activity of signaling molecules, transcription factors, and structural proteins at each stage of the differentiation pathway for bone and cartilage. Red text references genes encoding for signaling molecules, blue text references genes encoding for transcription factors, and green text references genes encoding for structural proteins
